Protein: Prkaca (protein kinase, cAMP dependent, catalytic, alpha)
Species: Mus musculus
Database: PhosphoSitePlus regulatory sites
Protein type: EC 2.7.11.11; KINASE; Kinase, protein; Protein kinase, AGC; Protein kinase, Ser/Thr (non-receptor)
UniProt: P05132

Modified sites with a known effect (4):
- T196 phosphorylation: AKRVKGRtWTLCGTP | domain Pkinase | function: phosphorylation | process: cell motility, induced; cytoskeletal reorganization; signaling pathway regulation | note: induces activity towards p38 thereby increasing its, regulates PKA signaling | PMID 31387938
- T198 phosphorylation: RVKGRTWtLCGTPEY | domain Pkinase | function: protein stabilization; protein conformation; enzymatic activity, induced; phosphorylation | process: transcription, induced; signaling pathway regulation | PMID 15618230; 19965870; 22334660; 30753874; 36995368; 8395513; 9488457
- Y331 phosphorylation: DTSNFDDyEEEEIRV | function: enzymatic activity, inhibited; enzymatic activity, induced | process: cell motility, induced; transcription, inhibited | note: inhibition of the PKA and CREB-stimulated expression of the BCL2 gene | PMID 21866565; 23447535
- S339 phosphorylation: EEEEIRVsINEKCGK | function: molecular association, regulation | protein binding: PDK1 (induced) | PMID 19530248
